Reaction: (S)-eriodictyol + NADPH = NADP(+) + 3-Deoxyleucocyanidin
Not balanced or not checked.
Compounds:
- (S)-eriodictyol (MNXM1326; chebi:28412), C15H12O6, charge 0, SMILES O=C1C[C@@H](C2=CC(O)=C(O)C=C2)OC2=C1C(O)=CC(O)=C2
- NADPH (MNXM738702; chebi:57783), C21H26N7O17P3, charge -4, SMILES NC(=O)C1=CN([C@@H]2O[C@H](COP(=O)([O-])OP(=O)([O-])OC[C@H]3O[C@@H](N4C=NC5=C4N=CN=C5N)[C@H](OP(=O)([O-])[O-])[C@@H]3O)[C@@H](O)[C@H]2O)C=CC1
- NADP(+) (MNXM5; chebi:58349), C21H25N7O17P3, charge -3, SMILES NC(=O)C1=CC=C[N+]([C@@H]2O[C@H](COP(=O)([O-])OP(=O)([O-])OC[C@H]3O[C@@H](N4C=NC5=C4N=CN=C5N)[C@H](OP(=O)([O-])[O-])[C@@H]3O)[C@@H](O)[C@H]2O)=C1
- 3-Deoxyleucocyanidin (MNXM734883; seedM:cpd28895)

The same reaction in each source database:
- ModelSEED: NADP + 3-Deoxyleucocyanidin = NADPH + H+ + Eriodictyol

Names: RXNBWI-7955.c; flavanone 4-reductase
EC numbers: 1.1.1.234 (flavanone 4-reductase)
Source identifiers: ModelSEED rxn38699
MetaNetX MNXR182542
